Organism: Homo sapiens
Source: CORUM
Purification: coimmunoprecipitation
Reference: PMID 11359933

Subunits (5):
- SKP1 (S-phase kinase associated protein 1): S-phase kinase-associated protein 1
- BTRC (beta-transducin repeat containing E3 ubiquitin protein ligase): F-box/WD repeat-containing protein 1A
- RBX1 (ring-box 1): E3 ubiquitin-protein ligase RBX1
- SMAD3 (SMAD family member 3): Mothers against decapentaplegic homolog 3
- CUL1 (cullin 1): Cullin-1

Complex: Ubiquitin E3 ligase (SMAD3, BTRC, CUL1, SKP1A, RBX1)
Ubiquitin E3 ligases covalently attach ubiquitin to a lysine residue on a target protein. Polyubiquitination marks proteins for degradation by the proteasome. Ubiquitin E3 ligase complex ROC1-SCFFbw1a interacts with activated Smad3 through its MH2 domain and induces the ubiquitination and proteasomal degradation of the transcriptional modulator Smad3.
Synonyms: ROC1-SCFFbw1a
Functions: nucleus; cytoplasm; ubiquitin-dependent protein catabolic process; protein ubiquitination; signaling; proteasome-mediated ubiquitin-dependent protein catabolic process
